A compound

[Properties]
  Formula: C19H26O3
  Exact mass: 302.1882
  Mol weight: 302.41

The compound described above: 5alpha-Androstane-3,11,17-trione
KEGG compound C14269

[Cross-references]
  CAS: 1482-70-8
  PubChem: 17395269
  NIKKAJI: J112.537K
